Organism: Mus musculus
Source: CORUM
Cell line: IMCD3 cells
Purification: tandem affinity purification
Reference: PMID 27158779

Subunits (3):
- Fuz (fuzzy planar cell polarity protein): Protein fuzzy homolog
- Intu (inturned planar cell polarity protein): Protein inturned
- Wdpcp (WD repeat containing planar cell polarity effector): WD repeat-containing and planar cell polarity effector protein fritz homolog

Complex: CPLANE complex
Synonyms: Ciliogenesis and planar polarity effectors complex
Functions: intraciliary transport
